SPEG
Type: protein
Organism: Homo sapiens
Identifier: Q15772
Protein name: Striated muscle preferentially expressed protein kinase

Targets:
1. SPEG up-regulates the activity of JPH2 by phosphorylation. PMID 27729468
2. SPEG down-regulates the activity of RYR2 by phosphorylation. PMID 32683896